Operon: gntR to gntZ operon
Species: Bacillus subtilis 168
Database: SubtiWiki

Genes in order:
1. gntR (BSU_40050): transcriptional repressor of the gluconate operon
2. gntK (BSU_40060): gluconokinase
3. gntP (BSU_40070): gluconate permease
4. gntZ (BSU_40080): 6-phosphogluconate dehydrogenase

Activated by: abrB
Repressed by: ccpA, gntR
Sigma factor: sigA
